Organism: Mus musculus
Source: CORUM 5.0

Subunits:
1. Tgfbr2

Complex: TGF-beta-receptor type II homodimer complex